RHEA:15221: CDP-diacylglycerol diphosphatase

Enzyme classification: EC 3.6.1.26, CDP-diacylglycerol diphosphatase
Equation: a CDP-1,2-diacyl-sn-glycerol + H2O = a 1,2-diacyl-sn-glycero-3-phosphate + CMP + 2 H(+)
Left side:
- a CDP-1,2-diacyl-sn-glycerol [CDP-diacylglycerol(2−)]: CHEBI:58332; formula C14H17N3O15P2R2, charge -2; SMILES [1*]C(=O)OC[C@H](COP(=O)([O-])OP(=O)([O-])OC[C@H]1O[C@@H](n2ccc(N)nc2=O)[C@H](O)[C@@H]1O)OC([2*])=O
- H2O [water]: CHEBI:15377; formula H2O, charge 0; SMILES O
Right side:
- a 1,2-diacyl-sn-glycero-3-phosphate [1,2-diacyl-sn-glycerol 3-phosphate(2−)]: CHEBI:58608; formula C5H5O8PR2, charge -2; SMILES [1*]C(=O)OC[C@H](COP(=O)([O-])[O-])OC([2*])=O
- CMP [cytidine 5'-monophosphate(2−)]: CHEBI:60377; formula C9H12N3O8P, charge -2; SMILES Nc1ccn([C@@H]2O[C@H](COP(=O)([O-])[O-])[C@@H](O)[C@H]2O)c(=O)n1
- 2 x H(+) [hydron]: CHEBI:15378; formula H, charge 1; SMILES [H+]
Reaction SMILES (left to right): [1*]C(=O)OC[C@H](COP(=O)([O-])OP(=O)([O-])OC[C@H]1O[C@@H](N2C=CC(N)=NC2=O)[C@H](O)[C@@H]1O)OC([2*])=O.[H]O[H]>>[1*]C(=O)OC[C@H](COP(=O)([O-])[O-])OC([2*])=O.NC1=NC(=O)N([C@@H]2O[C@H](COP(=O)([O-])[O-])[C@@H](O)[C@H]2O)C=C1.[H+].[H+]
Status: approved, chemically balanced.
Gene Ontology function: GO:0008715 CDP-diacylglycerol diphosphatase activity
Cross-references: MetaCyc CDPDIGLYPYPHOSPHA-RXN; KEGG R01797

Enzymes curated in Swiss-Prot (46 proteins, 46 organisms):
- Citrobacter koseri (strain ATCC BAA-895 / CDC 4225-83 / SGSC4696): cdh, CDP-diacylglycerol pyrophosphatase (A8AL09; by sequence model)
- Cronobacter sakazakii (strain ATCC BAA-894) (Enterobacter sakazakii): cdh, CDP-diacylglycerol pyrophosphatase (A7MQ68; by sequence model)
- Enterobacter cloacae: cdh, CDP-diacylglycerol pyrophosphatase (Q9Z6C1)
- Enterobacter sp. (strain 638): cdh, CDP-diacylglycerol pyrophosphatase (A4WG79; by sequence model)
- Escherichia coli (strain 55989 / EAEC): cdh, CDP-diacylglycerol pyrophosphatase (B7LA15; by sequence model)
- Escherichia coli (strain ATCC 8739 / DSM 1576 / NBRC 3972 / NCIMB 8545 / WDCM 00012 / Crooks): cdh, CDP-diacylglycerol pyrophosphatase (B1IVG1; by sequence model)
- Escherichia coli (strain K12 / DH10B): cdh, CDP-diacylglycerol pyrophosphatase (B1XB84; by sequence model)
- Escherichia coli (strain K12 / MC4100 / BW2952): cdh, CDP-diacylglycerol pyrophosphatase (C5A085; by sequence model)
- Escherichia coli (strain K12): cdh, CDP-diacylglycerol pyrophosphatase (P06282)
- Escherichia coli (strain SE11): cdh, CDP-diacylglycerol pyrophosphatase (B6I4R1; by sequence model)
- Escherichia coli (strain SMS-3-5 / SECEC): cdh, CDP-diacylglycerol pyrophosphatase (B1LNM1; by sequence model)
- Escherichia coli O127:H6 (strain E2348/69 / EPEC): cdh, CDP-diacylglycerol pyrophosphatase (B7UNN8; by sequence model)
- Escherichia coli O139:H28 (strain E24377A / ETEC): cdh, CDP-diacylglycerol pyrophosphatase (A7ZUD2; by sequence model)
- Escherichia coli O157:H7: cdh, CDP-diacylglycerol pyrophosphatase (Q8X7A5; by sequence model)
- Escherichia coli O157:H7 (strain EC4115 / EHEC): cdh, CDP-diacylglycerol pyrophosphatase (B5YZ56; by sequence model)
- Escherichia coli O17:K52:H18 (strain UMN026 / ExPEC): cdh, CDP-diacylglycerol pyrophosphatase (B7NFL5; by sequence model)
- Escherichia coli O45:K1 (strain S88 / ExPEC): cdh, CDP-diacylglycerol pyrophosphatase (B7MI50; by sequence model)
- Escherichia coli O6:H1 (strain CFT073 / ATCC 700928 / UPEC): cdh, CDP-diacylglycerol pyrophosphatase (Q8FBC8; by sequence model)
- Escherichia coli O7:K1 (strain IAI39 / ExPEC): cdh, CDP-diacylglycerol pyrophosphatase (B7NU89; by sequence model)
- Escherichia coli O8 (strain IAI1): cdh, CDP-diacylglycerol pyrophosphatase (B7M6W9; by sequence model)
- Escherichia coli O81 (strain ED1a): cdh, CDP-diacylglycerol pyrophosphatase (B7N2Q9; by sequence model)
- Escherichia coli O9:H4 (strain HS): cdh, CDP-diacylglycerol pyrophosphatase (A8A723; by sequence model)
- Helicobacter pylori (strain ATCC 700392 / 26695) (Campylobacter pylori): cdh, CDP-diacylglycerol pyrophosphatase (Q48248)
- Helicobacter pylori (strain J99 / ATCC 700824) (Campylobacter pylori J99): cdh, CDP-diacylglycerol pyrophosphatase (Q9ZKX9)
- Klebsiella variicola (strain 342) (Klebsiella pneumoniae): cdh, CDP-diacylglycerol pyrophosphatase (B5XTD8; by sequence model)
- Mycobacterium bovis (strain ATCC BAA-935 / AF2122/97): cdh, Probable CDP-diacylglycerol pyrophosphatase (P63752)
- Mycobacterium bovis (strain BCG / Pasteur 1173P2): cdh, CDP-diacylglycerol pyrophosphatase (A1KKY1; by sequence model)
- Mycobacterium bovis (strain BCG / Tokyo 172 / ATCC 35737 / TMC 1019): cdh, CDP-diacylglycerol pyrophosphatase (C1AQK4; by sequence model)
- Mycobacterium leprae (strain Br4923): cdh, CDP-diacylglycerol pyrophosphatase (B8ZRL0; by sequence model)
- Mycobacterium leprae (strain TN): cdh, Probable CDP-diacylglycerol pyrophosphatase (Q9CC08)
- Mycobacterium tuberculosis (strain ATCC 25177 / H37Ra): cdh, CDP-diacylglycerol pyrophosphatase (A5U4X2; by sequence model)
- Mycobacterium tuberculosis (strain ATCC 25618 / H37Rv): cdh, Probable CDP-diacylglycerol pyrophosphatase (P9WPG9)
- Mycobacterium tuberculosis (strain CDC 1551 / Oshkosh): cdh, Probable CDP-diacylglycerol pyrophosphatase (P9WPG8)
- Salmonella arizonae (strain ATCC BAA-731 / CDC346-86 / RSK2980): cdh, CDP-diacylglycerol pyrophosphatase (A9MI48; by sequence model)
- Salmonella enteritidis PT4 (strain P125109): cdh, CDP-diacylglycerol pyrophosphatase (B5QWZ7; by sequence model)
- Salmonella gallinarum (strain 287/91 / NCTC 13346): cdh, CDP-diacylglycerol pyrophosphatase (B5RFA7; by sequence model)
- Salmonella paratyphi A (strain AKU_12601): cdh, CDP-diacylglycerol pyrophosphatase (B5BJI4; by sequence model)
- Salmonella paratyphi A (strain ATCC 9150 / SARB42): cdh, CDP-diacylglycerol pyrophosphatase (Q5PIR4; by sequence model)
- Salmonella paratyphi B (strain ATCC BAA-1250 / SPB7): cdh, CDP-diacylglycerol pyrophosphatase (A9MZF0; by sequence model)
- Salmonella paratyphi C (strain RKS4594): cdh, CDP-diacylglycerol pyrophosphatase (C0Q416; by sequence model)
- Salmonella typhi: cdh, CDP-diacylglycerol pyrophosphatase (Q8Z2W6; by sequence model)
- Salmonella typhimurium (strain LT2 / SGSC1412 / ATCC 700720): cdh, CDP-diacylglycerol pyrophosphatase (P26219)
- Shigella boydii serotype 4 (strain Sb227): cdh, CDP-diacylglycerol pyrophosphatase (Q31U72; by sequence model)
- Shigella flexneri: cdh, CDP-diacylglycerol pyrophosphatase (Q83IU1; by sequence model)
- Shigella sonnei (strain Ss046): cdh, CDP-diacylglycerol pyrophosphatase (Q3YV60; by sequence model)
- Yersinia pestis: cdh, CDP-diacylglycerol pyrophosphatase (Q8ZA34)

Literature: PMID:6147353, PMID:4335869, PMID:6361023
